MNXR178828: TRANS-RXNAVI-26524.ce.brachyexp.6G-KESTOTETRAOSE_6G-KESTOTETRAOSE

Reaction: PMF [side 1] + neokestose [side 1] = PMF [side 2] + neokestose [side 2]
Mass and charge balanced. Transport between compartments.

The same reaction in each source database:
- ModelSEED rxn29538 (TRANS-RXNAVI-26524.ce.brachyexp.6G-KESTOTETRAOSE_6G-KESTOTETRAOSE): H+ [outside] + 6G-kestotriose [outside] = H+ [inside] + 6G-kestotriose [inside]
